Regulon: HrcA regulon
Species: Synechocystis sp. PCC 6803
Database: RegPrecise 3
Biological process: Heat shock response
Effector: Heat shock
Regulator family: HrcA
Regulator locus tag: sll1670
Regulog: HrcA - Cyanobacteria
Regulator type: Transcription factor
Regulation mode: repressor
Size: 3 genes in 2 operons
Method: comparative genomics reconstruction; positions are relative to the first gene's start codon

Regulated operons:
Operon groEL2
  Site: TTAGCACTC-(9)-GAGTGCTAA at -81 (score 10.2)
  groEL2 (sll0416): Heat shock protein 60 family chaperone GroEL
Operon groES-groEL
  Site: TTAGCACTC-(9)-GAGTGCTAA at -74 (score 10.2)
  groES (slr2075): Heat shock protein 60 family co-chaperone GroES
  groEL (slr2076): Heat shock protein 60 family chaperone GroEL
